Regulation of cardiac muscle contraction by calcium ion signaling enabled by tmem161b Drer
Organism: Danio rerio
Type: Gene Ontology causal activity model

Activities:
1. activity of tmem161b [PMID 33597309]
   is causally upstream of or within regulation of cardiac muscle contraction by calcium ion signaling [PMID 33597309]

Gene products: tmem161b